EC 1.8.4.7: enzyme-thiol transhydrogenase (glutathione-disulfide) (BRENDA)
Synonyms: DnaJ, enzyme-thiol transhydrogenase (oxidized glutathione), glutathione-dependent thiol:disulfide oxidoreductase, thiol-disulfide oxidoreductase, thiol:disulfide oxidoreductase, thiol:disulphide oxidoreductase, YkuV, [xanthine-dehydrogenase]:oxidized-glutathione S-oxidoreductase
KEGG pathways: Glutathione metabolism

Battelli, M.G.; Lorenzoni, E. Purification and properties of a new glutathione-dependent thiol:disulphide oxidoreductase from rat liver (1982), Biochem. J., 207, 133-138.
Organisms: Rattus norvegicus
Protein: newborn and adults
Reaction and mechanism: [xanthine dehydrogenase] + glutathione disulfide = [xanthine oxidase] + 2 glutathione (thioltransferase, GSH:insulin transhydrogenase and ricin-disulphide-bond reductase activity)
Substrates and products: other disulfide compounds are either inactive or far less active than oxidized glutathione, reduction of disulfide bonds in ricin, thioltransferase activity, GSH:insulin transhydrogenase activity; [xanthine dehydrogenase] + oxidized glutathione <=> [xanthine oxidase] + glutathione (conversion into oxidase by treatment with proteolytic enzymes, storage at -20°C/-25°C or preincubation with either thiol reagents or whole liver homogenate. Can act in the opposite direction in the reduction of the disulfide bond of insulin and ricin)
Inhibitors (-): insensitive against 1 mM CuSO4 and 1 mM N-ethylmaleimide at 37°C for 30 min
Specific activity: 372 U/mg, other definition of units
Localisation: cytosol
Source tissue: brain; heart; kidney; liver (highest amount of activity); lung; skeletal muscle; skin; spleen
Subunits: monomer (1 * 40000, SDS-PAGE)
Molecular weight: 40000 Da (1 * 40000, SDS-PAGE); 43000 Da (gel filtration)
pH optimum: 8.1 (assay at)
Temperature optimum: 37 °C (assay at)
Purification: ion-exchange, gel filtration

Battelli, M.G. Enzymic conversion of rat liver xanthine oxidase from dehydrogenase (D form) to oxidase (O form) (1980), FEBS Lett., 113, 47-51.
Organisms: Rattus norvegicus, Rattus norvegicus Wistar
Protein: Wistar [Rattus norvegicus, Rattus norvegicus Wistar]
Reaction and mechanism: [xanthine dehydrogenase] + glutathione disulfide = [xanthine oxidase] + 2 glutathione (thioltransferase activity with cysteine as substrate. Mainly D-form of enzyme exists) [Rattus norvegicus]
Substrates and products: [xanthine dehydrogenase] + oxidized glutathione <=> [xanthine oxidase] + glutathione (reverse conversion possible by dithioerythritol, not obtained in presence of GSH) [Rattus norvegicus, Rattus norvegicus Wistar]
Specific activity: 3750 U/mg, 1 unit is defined as the amount of the enzyme producing a 1% reduction of the ration NADH formed/uric acid formed, corrected for non-enzymic conversion [Rattus norvegicus]
Source tissue: liver [Rattus norvegicus]
pH optimum: 7-8.5 [Rattus norvegicus]; 8.1 (assay at) [Rattus norvegicus]
Temperature optimum: 37 °C (assay at) [Rattus norvegicus]
Storage: -25°C [Rattus norvegicus]
Purification: ammonium sulfate precipitation, gel filtration, ion-exchange [Rattus norvegicus]

Shi, Y.; Tang, W.; Hao, S.; Wang, C. Contributions of cysteine residues in Zn2 to zinc fingers and thiol-disulfide oxidoreductase activities of chaperone DnaJ (2005), Biochemistry, 44, 1683-1689.
Organisms: Escherichia coli
Metals and ions: Zn2+
Variants: C161H/C183H (exhibiting severe defect in the activity); C161S/C164S (displaying full disulfide reductase activity of wild-type enzyme); C164H/183H (exhibiting severe defect in the activity); C183H (displaying full disulfide reductase activity of wild-type enzyme); C186H (displaying full disulfide reductase activity of wild-type enzyme)
Subunits: homodimer
Names used: DnaJ; thiol-disulfide oxidoreductase

Zhang, X.; Hu, Y.; Guo, X.; Lescop, E.; Li, Y.; Xia, B.; Jin, C. The Bacillus subtilis YkuV is a thiol:disulfide oxidoreductase revealed by its redox structures and activity (2006), J. Biol. Chem., 281, 8296-8304.
Organisms: Bacillus subtilis
Cloning: expressed in Escherichia coli strain BL21(DE3)
Purification: anion-exchange chromatography (DEAE) and gel filtration (Superdex 75)
Names used: thiol:disulfide oxidoreductase; YkuV